S-nitro-N-acetylpenicillamine
Mus musculus, Comparative Toxicogenomics Database, MeSH C110881

S-nitro-N-acetylpenicillamine results in increased expression of protein:
- Cox4i1, Ndufb8, Uqcrc1 (PMID 24041027)

S-nitro-N-acetylpenicillamine results in increased expression of mRNA:
- Nrf1, Ppargc1a, Tfam (PMID 24041027)

S-nitro-N-acetylpenicillamine results in decreased expression of mRNA:
- Bnip3 (PMID 11592958)

S-nitro-N-acetylpenicillamine results in decreased expression of protein:
- Bnip3 (PMID 11592958)

Interactions in context:
- 1H-(1,2,4)oxadiazolo(4,3-a)quinoxalin-1-one inhibits the reaction [S-nitro-N-acetylpenicillamine results in decreased expression of BNIP3 mRNA] (PMID 11592958)
- tin protoporphyrin IX inhibits the reaction [S-nitro-N-acetylpenicillamine results in increased expression of COX4I1 protein] (PMID 24041027)
- FASLG results in increased susceptibility to S-nitro-N-acetylpenicillamine (PMID 15491851)
- tin protoporphyrin IX inhibits the reaction [S-nitro-N-acetylpenicillamine results in increased expression of NDUFB8 protein] (PMID 24041027)
- tin protoporphyrin IX inhibits the reaction [S-nitro-N-acetylpenicillamine results in increased expression of NRF1 mRNA] (PMID 24041027)
- tin protoporphyrin IX inhibits the reaction [S-nitro-N-acetylpenicillamine results in increased expression of PPARGC1A mRNA] (PMID 24041027)
- tin protoporphyrin IX inhibits the reaction [S-nitro-N-acetylpenicillamine results in increased expression of TFAM mRNA] (PMID 24041027)
- tin protoporphyrin IX inhibits the reaction [S-nitro-N-acetylpenicillamine results in increased expression of UQCRC1 protein] (PMID 24041027)

Effects on cell and tissue processes:
- FASLG mutant form inhibits the reaction [S-nitro-N-acetylpenicillamine results in increased apoptotic process], in Eosinophils (PMID 15491851)
- S-nitro-N-acetylpenicillamine results in increased apoptotic process, in Eosinophils (PMID 15491851)
- 1H-(1,2,4)oxadiazolo(4,3-a)quinoxalin-1-one inhibits the reaction [S-nitro-N-acetylpenicillamine affects cGMP biosynthetic process], in Thalamus, Ventral Thalamic Nuclei (PMID 17561940)
- S-nitro-N-acetylpenicillamine affects cGMP biosynthetic process, in Thalamus, Ventral Thalamic Nuclei (PMID 17561940)
- S-nitro-N-acetylpenicillamine results in increased mitochondrion organization, in Liver (PMID 24041027)
- tin protoporphyrin IX inhibits the reaction [S-nitro-N-acetylpenicillamine results in increased mitochondrion organization], in Liver (PMID 24041027)
